Organism: Gloeothece citriformis (strain PCC 7424) (Cyanothece sp. (strain PCC 7424))

Member: Cobyric acid synthase, gene cobQ (PCC7424_3640), UniProt B7KHS7
  Function: Catalyzes amidations at positions B, D, E, and G on adenosylcobyrinic A,C-diamide. NH(2) groups are provided by glutamine, and one molecule of ATP is hydrogenolyzed for each amidation.
  Evidence for the pathway: by sequence model

Pathway: adenosylcobalamin biosynthesis (cofactor biosynthesis) in Gloeothece citriformis (strain PCC 7424) (Cyanothece sp. (strain PCC 7424)).
